Regulator: ARHGEF15
Type: protein
Organism: Homo sapiens
Identifier: O94989
Protein name: Rho guanine nucleotide exchange factor 15

Targets:
1. ARHGEF15 up-regulates the activity of CDC42 as a guanine nucleotide exchange factor. PMID 32203420
2. ARHGEF15 up-regulates the activity of RHOA as a guanine nucleotide exchange factor. PMID 32203420